A KEGG ortholog group

This ortholog is tryptophan 7-dimethylallyltransferase.
KEGG ortholog K14131
EC: 2.5.1.80
